4-Methyl-3-oxoadipate-enol-lactone (cpd19577) in ModelSEED biochemistry

formula C7H6O4, charge -2, mass 156.0; SMILES Cc1cc([O-])oc1CC(=O)[O-]; InChIKey JFTDXZBKHVFYLU-UHFFFAOYSA-L

KEGG C18311; MetaCyc CPD-10825

Formed in:
- 3-Methylmuconolactone => H+ + 4-Methyl-3-oxoadipate-enol-lactone (rxn16087, EC 5.3.3.-, 5.3.3.4)
- 4-Methyl-3-oxoadipate => H2O + 4-Methyl-3-oxoadipate-enol-lactone (rxn16088, EC 3.1.1.-, 3.1.1.24)